ARC1, Arc1p (Saccharomyces cerevisiae S288c)
============================================

Lipid-related gene in the LIPID MAPS Proteome Database (LMP007328). Gene ID 852773. UniProt P46672.

Synonyms: -
Function: Binds to tRNA and functions as a cofactor for the methionyl-tRNA synthetase (MetRS) and glutamyl-tRNA synthetase (GluRS). Forms a complex with MetRS and GluRS and increases their affinity for cognate tRNAs due to the presence of a tRNA binding domain in its middle and C-terminal part. Binds specifically G4 quadruplex nucleic acid structures (these are four-stranded right- handed helices, stabilized by guanine base quartets). Also required for cytoplasmic confinement of the synthetases and tRNA. {ECO:0000269 PubMed:11069915, ECO:0000269 PubMed:17131041, ECO:0000269 PubMed:8895587, ECO:0000269 PubMed:9659920}.
Similarity: Belongs to the tRNA-aminoacylation cofactor ARC1 family
Similarity: Belongs to the tRNA-aminoacylation cofactor ARC1 family. {ECO:0000305}.
Similarity: Contains 1 tRNA-binding domain. {ECO:0000255 PROSITE- ProRule:PRU00209}.
Subcellular Location: Cytoplasm {ECO:0000269 PubMed:11726524, ECO:0000269 PubMed:15710377, ECO:0000269 PubMed:17131041, ECO:0000269 PubMed:8895587}. Note=Largely excluded from the nucleus.
Subunit: Component of a yeast aminoacyl-tRNA synthase (aaRS) complex formed by methionyl-tRNA synthase MES1, glutamyl-tRNA synthase GUS1 and the tRNA aminoacylation cofactor ARC1 in a stoichiometric complex. Interacts (via N-ter) with MES1 (via N- ter) and GUS1 (via N-ter). Can also form a stable binary complex with either MES1 or GUS1 that is functional in terms of aminoacylation. {ECO:0000269 PubMed:11069915, ECO:0000269 PubMed:11726524, ECO:0000269 PubMed:17139087, ECO:0000269 PubMed:8895587, ECO:0000269 PubMed:9659920}.
GO function: enzyme activator activity (IDA); phosphatidylinositol-3,5-bisphosphate binding (IDA); phosphatidylinositol-3-phosphate binding (IDA); tRNA binding (IMP)
GO process: positive regulation of ligase activity (IDA); tRNA aminoacylation for protein translation (IMP)
GO component: cytoplasm (IDA); methionyl glutamyl tRNA synthetase complex (IMP)
Domains: Glutathione S-transferase, C-terminal-like; Nucleic acid-binding, OB-fold; tRNA-bd_dom